Ortholog: DnaJ homolog subfamily C member 9
KEGG ortholog K09529
Symbol: DNAJC9

[Functional classification]
- KEGG Orthology (KO) > Brite Hierarchies > Protein families: genetic information processing > Chaperones and folding catalysts
- Chaperones and folding catalysts > Heat shock proteins > HSP40 / DNAJ

[Genes in model organisms]
- Homo sapiens (human): DNAJC9
- Mus musculus (house mouse): Dnajc9
- Drosophila melanogaster (fruit fly): CG6693
- Caenorhabditis elegans (nematode): dnj-23
- Arabidopsis thaliana (thale cress): AT3G12170, ATJ6
- Rattus norvegicus (rat): Dnajc9
- Danio rerio (zebrafish): dnajc9
- Schizosaccharomyces pombe (fission yeast): SPOM_SPAC1071.09C

[References]
- Han C et al. HDJC9, a novel human type C DnaJ/HSP40 member interacts with and cochaperones HSP70 through the J domain. Biochem Biophys Res Commun 353:280-5 (2007) doi:10.1016/j.bbrc.2006.12.013
